MetaCyc pathway class: Camphor Degradation

ModelSEED biochemistry holds 16 reactions in this class.

Broader classes: Terpenoid Degradation; Secondary Metabolite Degradation; Degradation/Utilization/Assimilation

Pathways whose reactions all fall in this class (2):
- (+)-camphor degradation (11 reactions)
- (-)-camphor degradation (11 reactions)